Pathway figure: Matrix stiffness induces expression of LOX enzymes and promotes tumor progression
Paper: Interplay Between LOX Enzymes and Integrins in the Tumor Microenvironment. Pier Giorgio Amendola, et al. Cancers (Basel). 2019 May;11(5):729. PMC6562985, Figure 2

Caption: Matrix stiffness induces expression of LOX enzymes and promotes tumor progression. On the left, regulation of LOX expression. Interaction of α2β1 integrin to collagen type I promotes LOX expression in stromal cells. ECM stiffness induces LOXL2 upregulation via activation of integrin β1/α5/JNK/c-JUN signaling pathway in HCC cells. On the right, effects of stiff ECM on cancer cells. LOX mediates collagen crosslinking and ECM stiffness, resulting in stabilization of integrin complexes and increased cancer cell proliferation and invasion.
